Relations of Homo sapiens FCSK in HumanCyc, through Pathway Commons
The pairs below are inferred automatically from reactions and complexes. Any citations are for those, not for the pair itself.

FCSK catalyses a step that follows the step catalysed by FUCA1; FUCA2.